phyllostine = neopatulin
Rhea reaction RHEA:62220

Participants:
- phyllostine: CHEBI:145110; formula C7H6O4, charge 0; SMILES O=C1C=C(CO)C(=O)[C@@H]2O[C@H]12
- neopatulin [isopatulin]: CHEBI:145111; formula C7H6O4, charge 0; SMILES O=C1C=C2COC(O)C=C2O1
Reaction SMILES (left to right): O=C1C=C(CO)C(=O)[C@@H]2O[C@H]12>>O=C1C=C2COC(O)C=C2O1
Status: approved, chemically balanced.
Cross-references: MetaCyc RXN-15483

Enzymes curated in Swiss-Prot (2 proteins, 2 organisms):
- Penicillium expansum (Blue mold rot fungus): patF, Patulin biosynthesis cluster protein F (A0A075TR27; physiological direction left-to-right; experimental; PMID:30680886)
- Aspergillus clavatus (strain ATCC 1007 / CBS 513.65 / DSM 816 / NCTC 3887 / NRRL 1 / QM 1276 / 107): patF, Patulin synthesis protein F (A1CFL3; physiological direction left-to-right; by similarity)

Literature: PMID:30680886
